Organism: Glaesserella parasuis serovar 5 (strain SH0165) (Haemophilus parasuis)

Regulator: Arginine repressor, gene argR (HAPS_0980), UniProt B8F5K3
  Location: Cytoplasm
  Function: Regulates arginine biosynthesis genes.

Sub-pathway: L-arginine from L-ornithine and carbamoyl phosphate
Step 3 of 3: Argininosuccinate lyase, gene argH (HAPS_0797), UniProt B8F531, EC 4.3.2.1
  2-(N(omega)-L-arginino)succinate = fumarate + L-arginine [RHEA:24020]
  Location: Cytoplasm
  Evidence for the pathway: by sequence model

Pathway: L-arginine biosynthesis (amino-acid biosynthesis) in Glaesserella parasuis serovar 5 (strain SH0165) (Haemophilus parasuis).
